Organism: Staphylococcus aureus (strain bovine RF122 / ET3-1)

Sub-pathway: D-fructose 6-phosphate from D-ribulose 5-phosphate and formaldehyde
Step 1 of 2: 3-hexulose-6-phosphate synthase, gene SAB0520, UniProt Q2YS94, EC 4.1.2.43
  D-ribulose 5-phosphate + formaldehyde = D-arabino-hex-3-ulose 6-phosphate [RHEA:25201]

Pathway: formaldehyde assimilation via RuMP pathway (one-carbon metabolism) in Staphylococcus aureus (strain bovine RF122 / ET3-1).
